Reaction: 2-oxoglutarate (MNXM1368744) + gibberellin A53 (MNXM734814) + O2 (MNXM735438) = CO2 (MNXM13) + succinate (MNXM25) + gibberellin A44 (closed lactone form) (MNXM736482)
Not balanced or not checked.
Compounds:
- 2-oxoglutarate (MNXM1368744; chebi:16810), C5H4O5, charge -2, SMILES O=C([O-])CCC(=O)C(=O)[O-]
- gibberellin A53 (MNXM734814; chebi:143954), C20H26O5, charge -2, SMILES C=C1C[C@]23C[C@@]1(O)CC[C@H]2[C@]1(C)CCC[C@@](C)(C(=O)[O-])[C@H]1[C@@H]3C(=O)[O-]
- O2 (MNXM735438; chebi:15379), O2, charge 0, SMILES O=O
- CO2 (MNXM13; chebi:16526), CO2, charge 0, SMILES O=C=O
- succinate (MNXM25; chebi:30031), C4H4O4, charge -2, SMILES O=C([O-])CCC(=O)[O-]
- gibberellin A44 (closed lactone form) (MNXM736482; metacycM:CPD-638), C20H25O5, charge -1, SMILES C=C1C[C@]23C[C@@]1(O)CC[C@H]2[C@@]12CCC[C@](C)(C(=O)OC1)[C@H]2[C@@H]3C(=O)[O-]

The same reaction in each source database:
- ModelSEED: O2 + 2-Oxoglutarate + Gibberellin A53 = CO2 + Succinate + Gibberellin 44

Names: RXN1F-167; reac_1190

Source identifiers: ModelSEED rxn31003
MetaNetX MNXR179569
